Pathway: glycerol degradation via glycerol kinase pathway
Organism: Polaromonas sp. (strain JS666 / ATCC BAA-500)

Class: Polyol metabolism

Sub-pathway: sn-glycerol 3-phosphate from glycerol
Step 1 of 1: Glycerol kinase, gene glpK (Bpro_0476), UniProt Q12GA2, EC 2.7.1.30
  glycerol + ATP = sn-glycerol 3-phosphate + ADP + H(+) [RHEA:21644]
  Regulation: Inhibited by fructose 1,6-bisphosphate (FBP).
  Function: Key enzyme in the regulation of glycerol uptake and metabolism. Catalyzes the phosphorylation of glycerol to yield sn-glycerol 3-phosphate.
  Evidence for the pathway: by sequence model
